AraC-arabinose (AraC family transcriptional regulator, PD07_23215, UniProt A0A0B0VKA2)

Organism: not recorded
Cofactors: α-L-arabinopyranose

Reactions it takes part in:
 Arabinose operon regulatory protein + α-L-arabinopyranose => AraC-arabinose

Regulation:
AraC-arabinose activates (+) AraC Binding Site